Sodium Hydroxide
Mus musculus, Comparative Toxicogenomics Database, MeSH D012972

Effects on cell and tissue processes:
- fasudil affects the reaction [Sodium Hydroxide results in increased blood vessel development], in Cornea (PMID 26120273)
- Sodium Hydroxide results in increased blood vessel development, in Cornea (PMID 26120273)
- fasudil inhibits the reaction [Sodium Hydroxide results in increased reactive oxygen species biosynthetic process], in Corneal Stroma (PMID 26120273)
- fasudil inhibits the reaction [Sodium Hydroxide results in increased reactive oxygen species biosynthetic process], in Epithelium, Corneal (PMID 26120273)
- Sodium Hydroxide results in increased reactive oxygen species biosynthetic process, in Corneal Stroma (PMID 26120273)
- Sodium Hydroxide results in increased reactive oxygen species biosynthetic process, in Epithelium, Corneal (PMID 26120273)
- fasudil inhibits the reaction [Sodium Hydroxide results in increased wound healing involved in inflammatory response], in Cornea (PMID 26120273)
- Sodium Hydroxide results in increased wound healing involved in inflammatory response, in Cornea (PMID 26120273)
